ModelSEED biochemistry: compounds

hexanoylholothin (cpd31407): formula C12H16N2O2S2, charge 0, mass 284.391; SMILES CCCCCC(=O)Nc1c2sscc-2n(C)c1=O; InChIKey ZXLPBBAXZZCKNU-UHFFFAOYSA-N; synonyms xenorhabdin IV; MetaCyc CPD-17945
isorhamnetin 7-O-glucoside (cpd31408): formula C22H21O12, charge -1, mass 478.409; SMILES COc1cc(-c2oc3cc(O[C@@H]4O[C@H](CO)[C@@H](O)[C@H](O)[C@H]4O)cc(O)c3c(=O)c2[O-])ccc1O; InChIKey YCUNOXSUHVGZRI-XMHBHJPISA-M; synonyms isorhamnetin 7-glucoside; MetaCyc CPD-14972
(3S,3'R,6'R)-4-ketolutein (cpd31412): formula C40H54O3, charge 0, mass 582.865; SMILES CC1=C[C@H](O)CC(C)(C)C1/C=C/C(C)=C/C=C/C(C)=C/C=C/C=C(C)/C=C/C=C(C)/C=C/C1=C(C)C(=O)[C@@H](O)CC1(C)C; InChIKey JKMGDISLOMKFOX-REGUREBTSA-N; synonyms 4-keto-lutein; fritschiellaxanthin; MetaCyc CPD-14883
ferulenol (cpd31415): formula C24H29O3, charge -1, mass 366.499; SMILES CC(C)=CCC/C(C)=C/CC/C(C)=C/Cc1c([O-])c2ccccc2oc1=O; InChIKey NJJDBBUWWOAOLD-CFBAGHHKSA-M; MetaCyc CPD-21309
bilirubin-III alpha (cpd31416): formula C33H34N4O6, charge -2, mass 582.655; SMILES C=CC1=C(C)/C(=C/c2[nH]c(Cc3[nH]c(/C=C4\NC(=O)C(C=C)=C4C)c(C)c3CCC(=O)[O-])c(CCC(=O)[O-])c2C)NC1=O; InChIKey OQNSGJHDCGJNHV-IFADSCNNSA-L; MetaCyc CPD-20933
4-O-beta-D-glucosyl-indol-3-yl formamide (cpd31417): formula C15H18N2O7, charge 0, mass 338.316; SMILES O=CNc1c[nH]c2cccc(O[C@@H]3O[C@H](CO)[C@@H](O)[C@H](O)[C@H]3O)c12; InChIKey BHRTYNWMRMHZNF-TVKJYDDYSA-N; synonyms 4OGlcI3F; MetaCyc CPD-21174; reaction: UDP-glucose + N-(4-hydroxy-1H-indol-3-yl)formamide => UDP + H+ + 4-O-beta-D-glucosyl-indol-3-yl formamide (rxn47917)
(11Z)-tetradec-11-en-1-yl acetate (cpd31418): formula C16H30O2, charge 0, mass 254.412; SMILES CC/C=C\CCCCCCCCCCOC(C)=O; InChIKey YJINQJFQLQIYHX-PLNGDYQASA-N; synonyms (11Z)-tetradecen-1-yl acetate; cis-tetradec-11-en-1-yl acetate; MetaCyc CPD-17808; reaction: Acetyl-CoA + (11Z)-tetradec-11-enol <=> CoA + (11Z)-tetradec-11-en-1-yl acetate (rxn45319)
N-[N'-(2,3-dihydroxybenzoyl)arginyl]serine (cpd31419): formula C16H23N5O7, charge 0, mass 397.387; SMILES NC(=[NH2+])NCCC[C@H](NC(=O)c1cccc(O)c1O)C(=O)N[C@@H](CO)C(=O)[O-]; InChIKey LXNCWECCTQQXPQ-UWVGGRQHSA-N; synonyms vanchrobactin; MetaCyc CPD-21007; reaction: H2O + DHB-Arginyl-Arginyl-Carrier-Proteins + Seryl-Seryl-Carrier-Proteins <=> 2 H+ + 2 ACP + N-[N'-(2,3-dihydroxybenzoyl)arginyl]serine (rxn44205)
1,4-dideoxy-1,4-imino-D-mannitol (cpd31421): formula C6H14NO4, charge 1, mass 163.173; SMILES OC[C@@H](O)[C@@H]1[NH2+]C[C@@H](O)[C@H]1O; InChIKey RVNSAAIWCWTCTJ-ARQDHWQXSA-O; MetaCyc CPD-20281
3-(aminooxymethyl)-6-bromphenol (cpd31423): formula C7H8BrNO2, charge 0, mass 218.05; SMILES NOCc1ccc(Br)c(O)c1; InChIKey QNWOSJAGFSUDFE-UHFFFAOYSA-N; synonyms 4-bromo-3-hydroxybenzyloxyamine; NSD-1055; brocresine; MetaCyc CPD-15233
18-episcalar-16-ene-6alpha,19-diol (cpd31425): formula C25H42O2, charge 0, mass 374.606; SMILES CC1=CCC2[C@]3(C)C[C@H](O)C4C(C)(C)CCC[C@]4(C)C3CC[C@]2(C)[C@@H]1CO; InChIKey PYBHYBGVRYAEGF-WKULGTSYSA-N; MetaCyc CPD-16976
aldehydo-D-iduronate (cpd31427): formula C6H9O7, charge -1, mass 193.133; SMILES O=C[C@@H](O)[C@H](O)[C@@H](O)[C@H](O)C(=O)[O-]; InChIKey IAJILQKETJEXLJ-LECHCGJUSA-M; synonyms D-iduronate; MetaCyc CPD-21251, D-Iduronate
L-phenylalanyl-L-serine (cpd31428): formula C12H16N2O4, charge 0, mass 252.269; SMILES [NH3+][C@@H](Cc1ccccc1)C(=O)N[C@@H](CO)C(=O)[O-]; InChIKey ROHDXJUFQVRDAV-UWVGGRQHSA-N; synonyms Phe-Ser; MetaCyc CPD-20386
(6Z)-hexadec-6-enoate (cpd31433): formula C16H29O2, charge -1, mass 253.404; SMILES CCCCCCCCC/C=C\CCCCC(=O)[O-]; InChIKey NNNVXFKZMRGJPM-KHPPLWFESA-M; synonyms (6Z)-hexadecenoate; 16:1, n-10, cis-6 hexadecenoate; delta6-hexadecenoate; sapienate; MetaCyc CPD-14393
(E)-16-(3-(4-hydroxy-3,5-dimethoxyphenyl)acryloyloxy)hexadecanoic acid (cpd31435): formula C27H41O7, charge -1, mass 477.617; SMILES COc1cc(/C=C/C(=O)OCCCCCCCCCCCCCCCC(=O)[O-])cc(OC)c1O; InChIKey BTZKCJJXILZIFU-ISLYRVAYSA-M; synonyms 16-sinapoyloxypalmitate; omega-sinapoyloxypalmitate; MetaCyc CPD-14765; reaction: Sinapoyl-CoA + 16-Hydroxypalmitate <=> CoA + (E)-16-(3-(4-hydroxy-3,5-dimethoxyphenyl)acryloyloxy)hexadecanoic acid (rxn43276)
porphyra-334 (cpd31436): formula C14H20N2O8, charge -2, mass 344.321; SMILES COC1=C(NCC(=O)[O-])C[C@@](O)(CO)C/C1=N\[C@H](C(=O)[O-])[C@@H](C)O; InChIKey VIZAVBQHHMQOQF-FCDTZTNESA-L; MetaCyc CPD-18783
olivoretin E (cpd31437): formula C29H43N3O2, charge 0, mass 465.678; SMILES C=C[C@@]1(C)CCC(CCCC)c2c1cc1c3c(c[nH]c23)C[C@@H](COC)NC(=O)[C@H](C(C)C)N1C; InChIKey IKXWBYYIFHCADB-JERLRFNLSA-N; MetaCyc CPD-18343
N-acetyl-muramoyl-(L-alanyl-gamma-D-glutamyl-L-lysyl-D-alanyl-D-alanine) (cpd31438): formula C31H52N7O15, charge -1, mass 762.79; SMILES CC(=O)N[C@H]1C(O)O[C@H](CO)[C@@H](O)[C@@H]1O[C@H](C)C(=O)N[C@@H](C)C(=O)N[C@H](CCC(=O)N[C@@H](CCCC[NH3+])C(=O)N[C@H](C)C(=O)N[C@H](C)C(=O)[O-])C(=O)[O-]; InChIKey MBCLXTFCHVFVJA-MRABDYSASA-M; synonyms NAM-(L-Ala-D-isoGlu-L-Lys-D-Ala-D-Ala); NAM-pentapeptide; MetaCyc CPD-20756; reaction: H2O + N-acetyl-muramoyl-(L-alanyl-gamma-D-glutamyl-L-lysyl-D-alanyl-D-alanine) <=> D-Alanine + N-acetyl-muramoyl-(L-alanyl-gamma-D-glutamyl-L-lysyl-D-alanine) (rxn41831)
C30 mycocerosyl-CoA (cpd31442): formula C51H90N7O17P3S, charge -4, mass 1198.29; SMILES CCCCCCCCCCCCCCCCCC[C@@H](C)C[C@@H](C)C[C@@H](C)C[C@@H](C)C(=O)SCCNC(=O)CCNC(=O)[C@H](O)C(C)(C)COP(=O)([O-])OP(=O)([O-])OC[C@H]1O[C@@H](n2cnc3c(N)ncnc32)[C@H](O)[C@@H]1OP(=O)([O-])[O-]; InChIKey XDTYJHCXTLRSAO-NLRWLONQSA-J; MetaCyc CPD-18576
(2S)-ibuprofenoyl-CoA (cpd31444): formula C34H48N7O17P3S, charge -4, mass 951.771; SMILES CC(C)Cc1ccc([C@H](C)C(=O)SCCNC(=O)CCNC(=O)[C@H](O)C(C)(C)COP(=O)([O-])OP(=O)([O-])OC[C@H]2O[C@@H](n3cnc4c(N)ncnc43)[C@H](O)[C@@H]2OP(=O)([O-])[O-])cc1; InChIKey ZWOQHSZKILPKKA-MIXAKNBRSA-J; synonyms (2S)-ibuprofenoyl-coenzyme A(4-); MetaCyc CPD-19079; ChEBI 146204; reaction: (2S)-ibuprofenoyl-CoA <=> (2R)-ibuprofenoyl-CoA (rxn55415)
Oxypurinol (cpd31446): formula C5H4N4O2, charge 0, mass 152.112; SMILES O=c1[nH]c(=O)c2c[nH]nc2[nH]1; InChIKey HXNFUBHNUDHIGC-UHFFFAOYSA-N; synonyms alloxanthine; MetaCyc CPD-21304
notoamide D (cpd31447): formula C26H31N3O4, charge 0, mass 449.549; SMILES C=CC(C)(C)[C@@]12Nc3c(ccc4c3C=CC(C)(C)O4)[C@]1(O)C[C@H]1C(=O)N3CCC[C@H]3C(=O)N12; InChIKey ZPTMKNVJQZMLNE-SSQYTKQRSA-N; synonyms (-)-notoamide D; (6bR,7aS,12aS,14aS)-6b-hydroxy-3,3-dimethyl-14a-(2-methylbut-3-en-2-yl)-3,6b,7,7a,10,11,12,12a,14a,15-decahydro-8H,13H-pyrano[2,3-g]pyrrolo[1'',2'':4',5']pyrazino[1',2':1,5]pyrrolo[2,3-b]indole-8,13-dione; MetaCyc CPD-17361; ChEBI 145686; reaction: NADPH + O2 + H+ + notoamide E => H2O + NADP + notoamide D (rxn46513)
(3E)-hex-3-en-1-ol (cpd31448): formula C6H12O, charge 0, mass 100.16; SMILES CC/C=C/CCO; InChIKey UFLHIIWVXFIJGU-ONEGZZNKSA-N; MetaCyc CPD-21242
2,4,6-TNP (cpd31449): formula C6H2N3O7, charge -1, mass 228.098; SMILES O=[N+]([O-])c1cc([N+](=O)[O-])c([O-])c([N+](=O)[O-])c1; InChIKey OXNIZHLAWKMVMX-UHFFFAOYSA-M; synonyms 2,4,6-trinitrophenol; 2-hydroxy-1,3,5-trinitrobenzene; picrate; picric acid; MetaCyc CPD-17566; reaction: H+ + Oxidized-Factor-F420 + 2,4,6-trinitrophenol hydride-Meisenheimer complex <=> Reduced-Factor-F420 + 2,4,6-TNP (rxn41358)
3-methyladenosine (cpd31450): formula C11H16N5O4, charge 1, mass 281.271; SMILES Cn1c[nH+]c(=N)c2ncn([C@@H]3O[C@H](CO)[C@@H](O)[C@H]3O)c21; InChIKey RIFDKYBNWNPCQK-IOSLPCCCSA-O; MetaCyc CPD-19525
indol-4-one (cpd31451): formula C8H5NO, charge 0, mass 131.134; SMILES O=C1C=CC=C2N=CC=C12; InChIKey KCKIKSJECTZLJA-UHFFFAOYSA-N; MetaCyc CPD-18139
(4R,5R)-benzo[a]pyrene-trans-4,5-dihydrodiol (cpd31452): formula C20H14O2, charge 0, mass 286.329; SMILES O[C@@H]1c2cccc3ccc4c5ccccc5cc(c4c23)[C@H]1O; InChIKey OYOQHRXJXXTZII-WOJBJXKFSA-N; MetaCyc CPD-20310; reaction: (4R,5R)-benzo[a]pyrene-trans-4,5-dihydrodiol => H2O + Benzo[a]pyrene-4,5-oxide (rxn42012)
pyridin-1-ium-3-thioamide-5-thiocarboxylate mononucleotide Ni pincer complex (cpd31453): formula C12H12NNiO9PS2, charge -1, mass 467.014; SMILES O=C1[S][Ni]2[SH]=C(O)c3c[n+]([C@@H]4O[C@H](COP(=O)([O-])[O-])[C@@H](O)[C@H]4O)cc1[c]32; MetaCyc CPD-18436; reaction: pyridin-1-ium-3-thioamide-5-thiocarboxylate mononucleotide Ni pincer complex <=> H+ + Ni2+ + P2TMN (rxn40863)
4-nitrophenyl-alpha-L-rhamnoside (cpd31454): formula C12H15NO7, charge 0, mass 285.253; SMILES C[C@@H]1O[C@@H](Oc2ccc([N+](=O)[O-])cc2)[C@H](O)[C@H](O)[C@H]1O; InChIKey YILIDCGSXCGACV-UOAXWKJLSA-N; synonyms p-nitrophenyl-alpha-L-rhamnopyranoside; p-nitrophenyl-alpha-L-rhamnoside; pNP-alpha-L-rhamnoside; MetaCyc CPD-17496; reaction: H2O + 4-nitrophenyl-alpha-L-rhamnoside <=> PNP + beta-L-Rhamnose (rxn43303)
oxidized coenzyme F420-8 (cpd31456): formula C59H68N11O36P, charge -10, mass 1537.204; SMILES C[C@H](OP(=O)([O-])OC[C@@H](O)[C@@H](O)[C@@H](O)Cn1c2nc(=O)[nH]c(=O)c-2cc2ccc(O)cc21)C(=O)N[C@@H](CCC(=O)N[C@@H](CCC(=O)N[C@@H](CCC(=O)N[C@@H](CCC(=O)N[C@@H](CCC(=O)N[C@@H](CCC(=O)N[C@@H](CCC(=O)N[C@@H](CCC(=O)[O-])C(=O)[O-])C(=O)[O-])C(=O)[O-])C(=O)[O-])C(=O)[O-])C(=O)[O-])C(=O)[O-])C(=O)[O-]; InChIKey WAGYUAWKZRTAFQ-GBOUYPOGSA-D; synonyms oxidized factor 420-8; oxidized factor F420-8; MetaCyc CPD-19650; reaction: L-Glutamate + GTP + oxidized coenzyme F420-7 <=> Phosphate + GDP + H+ + oxidized coenzyme F420-8 (rxn59797)
a DNA containing Sp methyl phosphotriester (cpd31457): formula CH3O4PR2, charge 0; SMILES *OP(=O)(O*)OC; MetaCyc CPD-19181; reaction: PROT-CYS + a DNA containing Sp methyl phosphotriester <=> H+ + Dialkyl phosphate + Protein-S-methyl-L-cysteine (rxn47046)
3-(2-trimethylaminoethyl)indol-4-yl dihydrogen phosphate (cpd31460): formula C13H18N2O4P, charge -1, mass 297.27; SMILES C[N+](C)(C)CCc1c[nH]c2cccc(OP(=O)([O-])[O-])c12; InChIKey OIIPFLWAQQNCHA-UHFFFAOYSA-M; synonyms 3-[2-(trimethylamino)ethyl]-1H-indol-4-yl dihydrogen phosphate; 4-phosphoryloxy-N,N,N-trimethyltryptamine; O-phosphoryl-4-hydroxy-N,N,N-trimethyltryptamine; aeruginascin; MetaCyc CPD-20615; reaction: S-Adenosyl-homocysteine + H+ + 3-(2-trimethylaminoethyl)indol-4-yl dihydrogen phosphate => S-Adenosyl-L-methionine + Psilocybin (rxn42338)
guadinomine A (cpd31462): formula C20H38N8O8, charge 0, mass 518.569; SMILES CC(C)[C@H](NC(=O)[C@H](C)NC(=O)[C@@H](N)[C@@H]([NH3+])CC[C@@H](O)[C@@H](O)C(O)C1CN(C(N)=O)C(N)=N1)C(=O)[O-]; InChIKey KTOQSCPKEQMTEY-KLGCCFLXSA-N; MetaCyc CPD-18225
targocil (cpd31463): formula C22H23ClN4O4S, charge 0, mass 474.961; SMILES CCN(CC)c1cc2c(S(=O)(=O)c3ccc(Cl)cc3)nnn2c2cc(OC)c(OC)cc12; InChIKey MGLFSPIRXGOINS-UHFFFAOYSA-N; MetaCyc CPD-19315
biocytin (cpd31464): formula C16H28N4O4S, charge 0, mass 372.482; SMILES [NH3+][C@@H](CCCCNC(=O)CCCC[C@@H]1SC[C@@H]2NC(=O)N[C@@H]21)C(=O)[O-]; InChIKey BAQMYDQNMFBZNA-MNXVOIDGSA-N; MetaCyc CPD-17700; reaction: H2O + biocytin <=> L-Lysine + BIOT (rxn48436)
lipid A (Y. pestis, cold adapted) (cpd31469): formula C92H170N2O25P2, charge -4, mass 1766.301; SMILES CCCCCCCCCCCC(=O)O[C@H](CCCCCCCCCCC)CC(=O)N[C@H]1[C@H](OC[C@H]2O[C@H](OP(=O)([O-])[O-])[C@H](NC(=O)C[C@H](O)CCCCCCCCCCC)[C@@H](OC(=O)C[C@H](O)CCCCCCCCCCC)[C@@H]2O)O[C@H](CO)[C@@H](OP(=O)([O-])[O-])[C@@H]1OC(=O)C[C@@H](CCCCCCCCCCC)OC(=O)CCCCCCCCCCC; InChIKey IUWAEZUWLFWHKU-JDEZGVNFSA-J; MetaCyc CPD-21368
7,9-dicis-neurosporene (cpd31470): formula C40H58, charge 0, mass 538.898; SMILES CC(C)=CCC/C(C)=C/C=C\C(C)=C/C=C/C(C)=C/C=C/C=C(C)/C=C/C=C(\C)CC/C=C(\C)CCC=C(C)C; InChIKey ATCICVFRSJQYDV-SYPIDHSPSA-N; MetaCyc CPD-21285
(3alphaS,21S)-strictosidinate (cpd31471): formula C26H32N2O9, charge 0, mass 516.547; SMILES C=C[C@H]1[C@H](O[C@H]2O[C@@H](CO)[C@H](O)[C@@H](O)[C@@H]2O)OC=C(C(=O)[O-])[C@H]1C[C@@H]1[NH2+]CCc2c1[nH]c1ccccc21; InChIKey CMMIVMFGFIBAGC-BZFWDVQSSA-N; synonyms (3alphaS,21S)-strictosidinic acid; MetaCyc CPD-21271; reaction: Tryptamine + Secologanate => H2O + (3alphaS,21S)-strictosidinate (rxn47563)
Araf (cpd31472): synonyms L-Araf; x-lara-PEN-1:4; MetaCyc X-LARA-PEN-1:4